MIR5700 (Homo sapiens): relations recorded in Comparative Toxicogenomics Database

MIR5700 is affected by sodium arsenite [PMID 34032870].